NPC1, Niemann-Pick disease, type C1 (Homo sapiens)
==================================================

Lipid-related gene in the LIPID MAPS Proteome Database (LMP000261). Gene ID 4864. UniProt O15118.

Synonyms: NPC
Map Location: 18q11.2
Summary: This gene encodes a large protein that resides in the limiting membrane of endosomes and lysosomes and mediates intracellular cholesterol trafficking via binding of cholesterol to its N-terminal domain. It is predicted to have a cytoplasmic C-terminus, 13 transmembrane domains, and 3 large loops in the lumen of the endosome - the last loop being at the N-terminus. This protein transports low-density lipoproteins to late endosomal/lysosomal compartments where they are hydrolized and released as free cholesterol. Defects in this gene cause Niemann-Pick type C disease, a rare autosomal recessive neurodegenerative disorder characterized by over accumulation of cholesterol and glycosphingolipids in late endosomal/lysosomal compartments.[provided by RefSeq, Aug 2009]
Disease: Niemann-Pick disease C1 (NPC1) [MIM
Function: Intracellular cholesterol transporter which acts in concert with NPC2 and plays an important role in the egress of cholesterol from the endosomal/lysosomal compartment. Both NPC1 and NPC2 function as the cellular 'tag team duo' (TTD) to catalyze the mobilization of cholesterol within the multivesicular environment of the late endosome (LE) to effect egress through the limiting bilayer of the LE. NPC2 binds unesterified cholesterol that has been released from LDLs in the lumen of the late endosomes/lysosomes and transfers it to the cholesterol-binding pocket of the N-terminal domain of NPC1. Cholesterol binds to NPC1 with the hydroxyl group buried in the binding pocket and is exported from the limiting membrane of late endosomes/ lysosomes to the ER and plasma membrane by an unknown mechanism. Binds oxysterol with higher affinity than cholesterol. May play a role in vesicular trafficking in glia, a process that may be crucial for maintaining the structural and functional integrity of nerve terminals. {ECO
Ptm: Glycosylated. {ECO
Similarity: Belongs to the patched family.
Similarity: Contains 1 SSD (sterol-sensing) domain.
Subcellular Location: Late endosome membrane ; Multi-pass membrane protein . Lysosome membrane ; Multi-pass membrane protein .
Subunit: Interacts with TMEM97. Interacts (via the second lumenal domain) with NPC2 in a cholestrol-dependent manner (By similarity).
KEGG pathways: Lysosome
GO function: cholesterol binding (IDA); hedgehog receptor activity (IEA); receptor activity (TAS); sterol transporter activity (TAS); transmembrane signaling receptor activity (TAS)
GO process: adult walking behavior (IEA); autophagy (IGI); bile acid metabolic process (ISS); cellular response to low-density lipoprotein particle stimulus (IEA); cellular response to steroid hormone stimulus (IEA); cholesterol efflux (IDA); cholesterol homeostasis (IDA); cholesterol metabolic process (IEA); cholesterol transport (IDA); endocytosis (IEA); establishment of protein localization to membrane (IDA); lysosomal transport (ISS); membrane raft organization (IMP); negative regulation of cell death (IEA); negative regulation of macroautophagy (IEA); protein glycosylation (IDA); response to cadmium ion (IEA); response to drug (IEA); signal transduction (TAS)
GO component: endoplasmic reticulum (IDA); endosome (IEA); extracellular region (ISS); extracellular vesicular exosome (IDA); Golgi apparatus (IEA); integral component of membrane (TAS); integral component of plasma membrane (IDA); lysosomal membrane (IDA); lysosome (ISS); membrane (IDA); membrane raft (IEA); nuclear envelope (IDA); perinuclear region of cytoplasm (IDA)
Domains: Niemann-Pick C type protein; Patched; Sterol-sensing domain